D-Citramalate (cpd01700) in ModelSEED biochemistry

formula C5H6O5, charge -2, mass 146.0; SMILES CC(O)(CC(=O)[O-])C(=O)[O-]; InChIKey XFTRTWQBIOMVPK-RXMQYKEDSA-L

Synonyms: (2R)-2-Hydroxy-2-methylbutanedioate; (2R)-2-hydroxy-2-methylbutanedioate; (2R)-2-hydroxy-2-methylsuccinate; (3R)-Citramalate; (3R)-Citramalic acid; (3R)-alpha-Hydroxypyrotartaric acid; (3R)-alpha-hydroxypyrotartaric acid; (3R)-citramalate

KEGG C02612; MetaCyc CPD-31; ChEBI 30934

Formed in:
- H2O + Parapyruvate => CO2 + 2 H+ + D-Citramalate (rxn02806)
- H2O + Pyruvate + Acetyl-CoA => CoA + H+ + D-Citramalate (rxn05109, EC 2.3.1.182)
Consumed in:
- D-Citramalate <=> H2O + Citraconate (rxn02749, EC 4.2.1.35)
- Succinyl-CoA + D-Citramalate <=> Succinate + (R)-citramalyl-CoA (rxn25272)
- Succinyl-CoA + D-Citramalate <=> Succinate + (3R)-Citramalyl-CoA (rxn40388, EC 2.8.3.20)